hexyl 2,5-dichlorophenylphosphoroamidate
Bos taurus, Comparative Toxicogenomics Database, MeSH C066606

Interactions in context:
- [hexyl 2,5-dichlorophenylphosphoroamidate co-treated with Copper Sulfate] results in increased hydrolysis of ALB protein (PMID 34022193)
